Text mining of the figure suggests these Homo sapiens genes: BRAF, NRAS, NF1, SQSTM1, MELK, E2F1

Caption: Activated MAP kinase signaling pathway leads to the upregulation of MELK expression via the transcription factor E2F1. MELK in turn phosphorylates the adapter protein SQSTM1, which stimulates NF-κB pathway activity, which is necessary for stimulating melanoma growth.
Paper: MELK promotes melanoma growth by stimulating the NF-κB pathway. Radoslav Janostiak, et al. Cell Rep. ;21(10):2829-2841. PMC5726781, F7
Pathway figure: MELK promotes melanoma growth by stimulating the NFKB pathway
